UDP-N-acetyl-alpha-D-glucosamine biosynthesis in Levilactobacillus brevis (strain ATCC 367 / BCRC 12310 / CIP 105137 / JCM 1170 / LMG 11437 / NCIMB 947 / NCTC 947) (Lactobacillus brevis)

Class: Nucleotide-sugar biosynthesis

Sub-pathway: N-acetyl-alpha-D-glucosamine 1-phosphate from alpha-D-glucosamine 6-phosphate (route II)
Step 2 of 2: Bifunctional protein GlmU, gene glmU (LVIS_0475), UniProt Q03T39, EC 2.7.7.23, 2.3.1.157
  alpha-D-glucosamine 1-phosphate + acetyl-CoA = N-acetyl-alpha-D-glucosamine 1-phosphate + CoA + H(+) [RHEA:13725]
  N-acetyl-alpha-D-glucosamine 1-phosphate + UTP + H(+) = UDP-N-acetyl-alpha-D-glucosamine + diphosphate [RHEA:13509]
  Cofactors: Mg(2+)
  Location: Cytoplasm
  Evidence for the pathway: by sequence model

Sub-pathway: UDP-N-acetyl-alpha-D-glucosamine from N-acetyl-alpha-D-glucosamine 1-phosphate
Step 1 of 1: Bifunctional protein GlmU, gene glmU (LVIS_0475), UniProt Q03T39, EC 2.7.7.23, 2.3.1.157
  alpha-D-glucosamine 1-phosphate + acetyl-CoA = N-acetyl-alpha-D-glucosamine 1-phosphate + CoA + H(+) [RHEA:13725]
  N-acetyl-alpha-D-glucosamine 1-phosphate + UTP + H(+) = UDP-N-acetyl-alpha-D-glucosamine + diphosphate [RHEA:13509]
  Cofactors: Mg(2+)
  Location: Cytoplasm
  Function: Catalyzes the last two sequential reactions in the de novo biosynthetic pathway for UDP-N-acetylglucosamine (UDP-GlcNAc). The C-terminal domain catalyzes the transfer of acetyl group from acetyl coenzyme A to glucosamine-1-phosphate (GlcN-1-P) to produce N-acetylglucosamine-1-phosphate (GlcNAc-1-P), which is converted into UDP-GlcNAc by the transfer of uridine 5-monophosphate (from uridine 5-triphosphate), a reaction catalyzed by the N-terminal domain.
  Evidence for the pathway: by sequence model
